Curated chemical-gene interactions, Comparative Toxicogenomics Database
Organism: Homo sapiens

The compound results in decreased activity of protein:
- DIO1 (PMID 30561685)

Compound: 2-chloroacetanilide (MeSH C086837)
